SOX13 (SRY (sex determining region Y)-box 13)
Signalling relations curated in SPIKE. Organism: Homo sapiens.

- Member of: SOX (family)
- Interacts with: SMAD7 (Y2H) [PMID 15231748]